Organism: Homo sapiens

Regulation collected from pathway and interaction resources:
1. RAF1 (RAF proto-oncogene serine/threonine-protein kinase) activates [this gene product] [BioGRID, DIP, HINT, HPRD, IntAct, LMPID, Lit-BM-17, PhosphoPoint, SPIKE, Wang; PMID 12360521, 7935795, 10848612, 12620389, 24255178, 25852190, 32707033, 33961781, 35271311, 36931259, 37045861, 7644510, 7882972, 8085158, 8702721, 11697890, 19595761, 20679480, 8601312, 10620507, 16041367, 16093354, 16189514]
2. AKT1 (RAC-alpha serine/threonine-protein kinase) activates [this gene product] [ACSN, Wang; PMID 10722653, 10949026, 11715018, 11756412, 11923280, 15169778, 15808505, 16697215, 17052453, 17680028, 18372248, 18570873, 18636226, 20138985, 20214616, 20398329, 20832730, 9812896]
3. IGF1R (Insulin-like growth factor 1 receptor) activates [this gene product] [ACSN, HINT, HPRD, IntAct, Lit-BM-17, PhosphoPoint, SPIKE; PMID 10826997, 12175651, 12444011, 12767520, 16931767, 19030972, 21540285, 14651979, 15629149, 17353931, 9581554, 17145710]
4. BRAF (Serine/threonine-protein kinase B-raf) activates [this gene product] [BioGRID, HINT, HPRD, IntAct, Lit-BM-17, PhosphoPoint, SPIKE, Wang; PMID 10931830, 12620389, 15324660, 17353931, 24255178, 32707033, 33961781, 35271311, 35512704, 17145710]
5. YWHAE (14-3-3 protein epsilon) activates [this gene product] [DIP, HINT, HPRD, IntAct, Lit-BM-17, SPIKE, Wang; PMID 17085597, 24255178, 30135474, 33961781, 35271311, 36931259, 37336883, 12507503, 20936779, 17979178]
6. MARK3 (MAP/microtubule affinity-regulating kinase 3) acts on [this gene product] [DOMINO, HINT, IntAct, PhosphoPoint, SPIKE; PMID 15324660, 16959763, 17353931, 24255178, 32707033, 33961781, 35271311, 36931259, 17145710]
7. MAP3K2 (Mitogen-activated protein kinase kinase kinase 2) acts on [this gene product] [DOMINO, HINT, IntAct, PhosphoPoint, SPIKE; PMID 15324660, 17353931, 24255178, 32707033, 33961781, 35271311, 17145710]
8. MARK2 (Serine/threonine-protein kinase MARK2) acts on [this gene product] [DOMINO, HINT, HPRD, IntAct, PhosphoPoint, SPIKE; PMID 15324659, 16959763, 24255178, 32707033, 33961781, 35271311, 36931259]
9. YWHAG (14-3-3 protein gamma) activates [this gene product] [DIP, HINT, HPRD, IntAct, Wang; PMID 17085597, 24255178, 33961781, 35271311, 36931259, 15324660]
10. MAP3K3 (Mitogen-activated protein kinase kinase kinase 3) acts on [this gene product] [CancerCellMap, HINT, HPRD, IntAct, NetPath, PhosphoPoint, SPIKE, Wang; PMID 14743216, 18308725, 33961781, 36931259, 17145710]
11. WEE1 (Wee1-like protein kinase) acts on [this gene product] [DOMINO, HINT, HPRD, IntAct, Lit-BM-17, PhosphoPoint, SPIKE; PMID 10775038, 15324660, 17353931, 36931259, 17145710]
12. CSNK2A1 (Casein kinase II subunit alpha) acts on [this gene product] [DOMINO, HINT, HPRD, IntAct, PhosphoPoint, SPIKE; PMID 15324660, 17353931, 35271311, 17145710]
13. KSR1 (Kinase suppressor of Ras 1) activates [this gene product] [HINT, Wang; PMID 24255178, 33961781, 35271311, 36931259]
14. YWHAH (14-3-3 protein eta) activates [this gene product] [HINT, Wang; PMID 24255178, 26496610, 33961781, 35271311]
15. YWHAQ (14-3-3 protein theta) activates [this gene product] [DIP, HINT, IntAct, Wang; PMID 17085597, 24255178, 33961781, 35271311]
16. YWHAZ (14-3-3 protein zeta/delta) activates [this gene product] [HINT, Wang; PMID 24255178, 26496610, 33961781, 35271311]
17. BCR (Breakpoint cluster region protein) acts on [this gene product] [HINT, HPRD, PhosphoPoint; PMID 33961781, 36931259, 16045749]
18. MAPK8 (Mitogen-activated protein kinase 8) inhibits [this gene product] [ACSN, BEL-Large-Corpus, HPRD, Kinexus, PhosphoNetworks, PhosphoSite, SIGNOR, iPTMnet, phosphoELM; PMID 15071501, 15696159, 7890696]
19. PIK3R4 (Phosphoinositide 3-kinase regulatory subunit 4) acts on [this gene product] [DOMINO, HINT, HPRD, IntAct, PhosphoPoint, SPIKE; PMID 15324660, 17353931, 17145710]
20. PRKCD (Protein kinase C delta type) inhibits [this gene product] [HPRD, InnateDB, Kinexus, PhosphoNetworks, PhosphoPoint, PhosphoSite, SIGNOR, iPTMnet, phosphoELM; PMID 16024783, 12619878, 9705322]
21. PRKCZ (Protein kinase C zeta type) inhibits [this gene product] [HINT, HPRD, HPRD-phos, Lit-BM-17, PhosphoPoint, PhosphoSite, SIGNOR, SPIKE, iPTMnet, phosphoELM; PMID 10620507, 21900206, 16189514]
22. SRPK1 (SRSF protein kinase 1) acts on [this gene product] [DOMINO, HINT, PhosphoPoint, SPIKE; PMID 15324660, 17353931, 17145710]
23. TESK2 (Dual specificity testis-specific protein kinase 2) acts on [this gene product] [HINT, HPRD, PhosphoPoint; PMID 11555644, 32707033, 33961781]
24. INSR (Insulin receptor) acts on [this gene product] [HPRD, PhosphoPoint, SPIKE; PMID 15629149, 17145710]
25. MAPK7 (Mitogen-activated protein kinase 7) acts on [this gene product] [HPRD, NetPath, PhosphoPoint, SPIKE; PMID 14679215, 16189514]
26. MST1R (Macrophage-stimulating protein receptor) activates [this gene product] [CancerCellMap, HPRD, NetPath, PhosphoPoint, SignaLink3, Wang; PMID 12919677, 23331499]
27. RPS6KA1 (Ribosomal protein S6 kinase alpha-1) acts on [this gene product] [HPRD, PhosphoPoint, SPIKE; PMID 12618428, 16189514]
28. SRC (Proto-oncogene tyrosine-protein kinase Src) acts on [this gene product] [HPRD, PhosphoPoint, SPIKE; PMID 8702721, 16189514]
29. TESK1 (Dual specificity testis-specific protein kinase 1) acts on [this gene product] [HPRD, IntAct, Lit-BM-17, PhosphoPoint, SPIKE; PMID 11555644, 16189514]
30. CAMK2A (Calcium/calmodulin-dependent protein kinase type II subunit alpha) acts on [this gene product] [Kinexus; PMID 12619878]
31. CAMK2D (Calcium/calmodulin-dependent protein kinase type II subunit delta) acts on [this gene product] [Kinexus; PMID 12619878]
32. CDK11B (Cyclin-dependent kinase 11B) acts on [this gene product] [HPRD, PhosphoPoint; PMID 15883043]
33. CSNK1A1 (Casein kinase I isoform alpha) activates [this gene product] [SPIKE, Wang; PMID 19860830]
34. DAPK1 (Death-associated protein kinase 1) acts on [this gene product] [HPRD, PhosphoPoint; PMID 12911633]
35. FER (Tyrosine-protein kinase Fer) acts on [this gene product] [HPRD, PhosphoPoint; PMID 15324660]
36. HRAS (GTPase HRas) activates [this gene product] [ACSN, Wang; PMID 9069260]
37. IKBKB (Inhibitor of nuclear factor kappa-B kinase subunit beta) inhibits [this gene product] [HPRD, InnateDB, PhosphoPoint, SIGNOR, iPTMnet; PMID 16024783]
38. MARK4 (MAP/microtubule affinity-regulating kinase 4) acts on [this gene product] [HPRD, PhosphoPoint; PMID 14676191]
39. PRKCA (Protein kinase C alpha type) activates [this gene product] [NetworKIN, Wang; PMID 17570479]
40. PRKCG (Protein kinase C gamma type) acts on [this gene product] [HPRD, PhosphoPoint; PMID 14676191]
41. PRKDC (DNA-dependent protein kinase catalytic subunit) acts on [this gene product] [DOMINO, PhosphoPoint, SPIKE; PMID 15324660]
42. RIOK1 (Serine/threonine-protein kinase RIO1) acts on [this gene product] [DOMINO, HPRD, PhosphoPoint, SPIKE; PMID 15324660]
43. SDK1 (Protein sidekick-1) acts on [this gene product] [PhosphoSite, phosphoELM; PMID 9705322]
44. STK38 (Serine/threonine-protein kinase 38) acts on [this gene product] [DOMINO, HPRD, PhosphoPoint, SPIKE; PMID 15324660]
45. STK38L (Serine/threonine-protein kinase 38-like) acts on [this gene product] [DOMINO, HPRD, PhosphoPoint, SPIKE; PMID 15324660]
46. Signalling regulators without a cited paper, each activates [this gene product]: CSNK1D, CSNK1E, CSNK1G1, CSNK1G2, CSNK1G3, KRAS, NRAS, PPP2CA, PPP2R1A, PPP2R2A, SFN [Wang]
47. Signalling regulators without a cited paper, each inhibits [this gene product]: MAPK1, MAPK3, PIN1, PPP2R2B [Wang]
48. FOXP3 (Forkhead box protein P3) regulates transcription of [this gene product] [HTRIdb; PMID 20554955]
49. hsa-miR-152-3p targets the mRNA of [this gene product] [ncRDeathDB; PMID 25228695]
50. hsa-miR-152-5p targets the mRNA of [this gene product] [ncRDeathDB; PMID 25228695]
51. Phosphorylation at Ser59 by PRKCD [KEA; PMID 12619878]; CAMK2D [KEA; PMID 12619878]
52. Phosphorylation at Ser60 by PRKCD [HPRD, KEA, PhosphoNetworks, PhosphoSite, SIGNOR, phosphoELM; PMID 9705322, 16024783]; SDK1 [KEA; PMID 9705322]
53. Phosphorylation at Ser64 by CAMK2A [KEA; PMID 12619878]
54. Phosphorylation at Ser65 by CAMK2D [KEA; PMID 12619878]
55. Phosphorylation at Ser132 by PRKCZ [HPRD, KEA, PhosphoSite, phosphoELM; PMID 10620507]; IKBKB [SIGNOR; PMID 16024783]
56. Phosphorylation at Thr143 by PRKCZ [HPRD, KEA, SIGNOR; PMID 10620507]
57. Phosphorylation at Ser186 by MAPK8 [BEL-Large-Corpus, HPRD, KEA, PhosphoNetworks, PhosphoSite, SIGNOR, phosphoELM; PMID 15696159, 7890696]
58. Binding partners, no direction known: ABL1 [HINT, HPRD, SPIKE; PMID 15696159, 25852190, 33961781, 35271311, 17145710]; ACIN1 [DOMINO, HINT, SPIKE; PMID 15324660, 17353931, 17145710]; ADAM22 [HPRD, LMPID, Lit-BM-17; PMID 18762889, 16868027]; AFDN [DOMINO, HINT, HPRD, IntAct, SPIKE; PMID 15324660, 33961781, 35271311, 36931259, 17353931]; AKAP13 [DOMINO, HINT, HPRD, IntAct, SPIKE; PMID 15324660, 15691829, 17353931, 33961781, 35271311, 15229649]; AKT1S1 [HINT, IntAct; PMID 18372248, 24255178, 33961781, 36931259]; ALS2 [DOMINO, HINT, HPRD, IntAct, SPIKE; PMID 15324660, 17353931, 33961781, 35271311, 36931259, 17145710]; AP5Z1 [DOMINO, SPIKE; PMID 15324660]; ATP5F1A [DOMINO, HPRD, SPIKE; PMID 15324660]; BAD [HINT, HPRD, IntAct, Lit-BM-17, SPIKE; PMID 11697890, 24255178, 33961781, 36931259, 9369453, 21900206, 16189514]; BCL2L11 [HPRD, NetPath, SPIKE, Wang; PMID 16282323, 17145710]; BID [HPRD, SPIKE; PMID 12871587]; C1QBP [DOMINO, HPRD, SPIKE; PMID 15324660]; CBL [HINT, HPRD, IntAct, Lit-BM-17; PMID 11157475, 24255178, 33961781, 36931259, 9367879, 11697890, 19380743]; CDC25A [DIP, HINT, HPRD, IntAct, Lit-BM-17, SPIKE; PMID 7644510, 28330616, 16189514]; CDC25B [DIP, DOMINO, HINT, HPRD, IntAct, LMPID, Lit-BM-17, MPPI, SPIKE, Wang; PMID 7644510, 15173315, 10713667, 16672277, 21558810, 26496610, 33961781, 17292828, 12871587, 20801879]; CDC25C [BioGRID, HINT, HPRD, IntAct, LMPID, Lit-BM-17, Wang; PMID 11313932, 15073169, 20564478, 15284440, 19470455, 24255178, 27880917, 28330616, 33961781, 35271311, 36931259, 12937170, 9278512, 10681541, 15791647, 16205633]; CDK14 [HINT, HPRD, IntAct, Lit-BM-17, SPIKE; PMID 16775625, 36931259, 17145710]; CDKN1B [HINT, HPRD, InnateDB, SPIKE; PMID 14504289, 15057270, 17470459, 17145710]; CGN [HINT, IntAct, SPIKE; PMID 17353931, 33961781, 17145710]; CHEK1 [HINT, IntAct; PMID 20639859, 35271311]; CRTC2 [DOMINO, HINT, HPRD, IntAct, SPIKE; PMID 15324660, 15454081, 24255178, 33961781, 35271311, 36931259]; DENND4A [DOMINO, HINT, IntAct, SPIKE; PMID 15324660, 17353931, 24255178, 33961781, 35271311, 36931259, 17145710]; DHX15 [HPRD, SPIKE; PMID 15324660]; DOCK4 [DOMINO, SPIKE; PMID 15324660]; DYRK1A [HINT, HPRD, IntAct, Lit-BM-17, SPIKE; PMID 17229891, 17353931, 36931259, 36950384, 17145710]; EDC3 [DOMINO, HINT, HPRD, IntAct, SPIKE; PMID 15324660, 17353931, 24255178, 35271311, 17145710]; EGFR [HINT, Lit-BM-17; PMID 24658140, 25402006]; EPB41L2 [HINT, IntAct, SPIKE; PMID 17353931, 36931259, 17145710]; EPB41L3 [DOMINO, HINT, HPRD, IntAct, Lit-BM-17, SPIKE; PMID 15324660, 11996670, 16368544, 17353931, 24255178, 24366813, 16713569]
59. Binding partners, no direction known: EXO1 [HINT, Lit-BM-17; PMID 21533173, 22222486, 24255178, 35271311]; FOXK1 [HINT, SPIKE; PMID 33961781, 35271311, 17353931]; FOXO1 [HINT, Wang; PMID 33961781, 35271311, 36931259]; FOXO3 [HINT, InnateDB, SPIKE; PMID 19940129, 20562859, 24255178, 33961781, 35271311, 16751106]; FRMD6 [DOMINO, HINT, HPRD, IntAct, SPIKE; PMID 15324660, 17353931, 24366813, 33961781, 17145710]; FRYL [DOMINO, HINT, HPRD, IntAct, SPIKE; PMID 15324660, 17353931, 33961781, 35271311]; GAB2 [HINT, IntAct, Lit-BM-17, SPIKE; PMID 19172738, 33961781]; GAPVD1 [DOMINO, HINT, HPRD, IntAct, SPIKE; PMID 15324660, 17353931, 24255178, 33961781, 35271311, 17145710]; GBF1 [HINT, IntAct, SPIKE; PMID 17353931, 24255178, 35271311, 17145710]; GEM [HINT, HPRD, IntAct; PMID 14701738, 30833792]; HDAC4 [HINT, IntAct, LMPID; PMID 10958686, 23752268, 24255178, 33961781, 10869435]; HDAC5 [HINT, HPRD; PMID 23752268, 24255178, 33961781, 35271311, 10869435]; HSP90AB1 [DOMINO, HPRD, SPIKE; PMID 15324660]; HSPA1B [HPRD, SPIKE; PMID 15324660]; HSPA5 [DOMINO, HPRD, SPIKE; PMID 15324660]; IRS1 [BioGRID, HINT, HPRD; PMID 9422753, 33961781]; IRS2 [DOMINO, HINT, HPRD, IntAct, SPIKE; PMID 15324660, 17353931, 24255178, 33961781, 36931259, 17145710]; ITGB1 [HPRD, Lit-BM-17, SPIKE; PMID 11313964, 16189514]; ITGB4 [CancerCellMap, HPRD, NetPath, Wang; PMID 12919677]; KCNK3 [DOMINO, HINT, HPRD, IntAct, Lit-BM-17, SPIKE; PMID 12437930, 12433946, 16155591, 23772394]; KIAA0930 [DOMINO, HINT, HPRD, IntAct, SPIKE; PMID 15324660, 17353931, 24255178, 33961781, 35271311, 36931259, 17145710]; KIF1C [HINT, HPRD, SPIKE; PMID 24255178, 33961781, 35271311, 10559254, 16189514]; KIF23 [DOMINO, HINT, HPRD, IntAct, SPIKE; PMID 15324660, 17353931, 26496610, 33961781, 35271311, 36931259, 17145710]; KIF5B [DOMINO, HINT, HPRD, IntAct, SPIKE; PMID 15324660, 17353931, 33961781, 35271311, 17145710]; KLC1 [DOMINO, HINT, HPRD, IntAct, SPIKE; PMID 15324660, 17353931, 33961781, 35271311, 36931259, 17145710]; KLC4 [HINT, IntAct, SPIKE; PMID 17353931, 24255178, 33961781, 35271311, 36931259, 17145710]; KRT18 [HPRD, SPIKE; PMID 9524113, 16189514]; LARP1 [DOMINO, HINT, HPRD, IntAct, SPIKE; PMID 15324660, 17353931, 24255178, 35271311, 36931259, 17145710]; LBR [DOMINO, HINT, SPIKE; PMID 15324660, 35271311]; LRRK2 [HINT, IntAct, Lit-BM-17; PMID 20642453, 24510904, 24947832]
60. Binding partners, no direction known: LSR [DOMINO, HINT, IntAct, SPIKE; PMID 15324660, 17353931, 33961781, 17145710]; MAP3K21 [HINT, IntAct; PMID 17353931, 24255178, 32707033, 33961781, 35271311, 36931259]; MAP3K5 [HINT, IntAct, Lit-BM-17; PMID 15023544, 21771788, 35271311]; MAPT [HPRD, SPIKE; PMID 10840038]; MDM4 [HPRD, LMPID, SPIKE; PMID 16511560, 16227609, 16943424]; MICALL1 [DOMINO, HINT, HPRD, IntAct, SPIKE; PMID 15324660, 17353931, 33961781, 35271311]; MLXIP [HPRD, Lit-BM-17; PMID 12446771]; MPRIP [DOMINO, HINT, HPRD, IntAct, SPIKE; PMID 15324660, 17353931, 33961781, 35271311]; MYCBP2 [DOMINO, HINT, IntAct, SPIKE; PMID 15324660, 17353931, 35271311, 17145710]; NCKAP1 [DOMINO, HINT, IntAct, SPIKE; PMID 15324660, 17353931, 24255178, 35271311, 17145710]; OSBPL3 [DOMINO, HINT, HPRD, IntAct, SPIKE; PMID 15324660, 17353931, 33961781, 35271311, 17145710]; PAK4 [HINT, IntAct, SPIKE; PMID 17353931, 24255178, 29100370, 32707033, 33961781, 35271311, 17145710]; PARD3 [DOMINO, HINT, HPRD, IntAct, SPIKE; PMID 15324660, 17353931, 24255178, 33961781, 35271311, 36931259, 14676191, 17145710]; PI4KB [HINT, HPRD, IntAct, SPIKE; PMID 15324660, 17353931, 24255178, 33961781, 35271311, 17145710]; PIK3R2 [DOMINO, HPRD, SPIKE; PMID 15324660]; PPFIBP1 [HINT, IntAct, SPIKE; PMID 17353931, 24255178, 33961781, 35271311, 36931259, 17145710]; PPP1R12A [NetPath, SPIKE; PMID 18094049]; PRMT5 [DOMINO, HINT, SPIKE; PMID 15324660, 36931259]; PTPN3 [HINT, HPRD, IntAct, LMPID, Lit-BM-17, SPIKE; PMID 17353931, 27880917, 28330616, 33961781, 36931259, 9341175, 17145710]; RABGEF1 [DOMINO, HINT, HPRD, IntAct, SPIKE; PMID 15324660, 17353931, 33961781]; RACGAP1 [DOMINO, HINT, HPRD, IntAct, SPIKE; PMID 15324660, 17353931, 33961781, 35271311, 17145710]; RADIL [DOMINO, HINT, HPRD, IntAct, SPIKE; PMID 15324660, 17353931, 35271311]; RAI14 [DOMINO, HINT, HPRD, IntAct, SPIKE; PMID 15324660, 17353931, 33961781, 35271311, 17145710]; RALGPS2 [DOMINO, HINT, HPRD, IntAct, SPIKE; PMID 15324660, 17353931, 24255178, 33961781, 35271311, 36931259, 17145710]; RGS3 [DOMINO, HPRD, SPIKE; PMID 10862767, 11985497]; RIN1 [HINT, HPRD, InnateDB, SPIKE; PMID 11784866, 9144171, 16189514]; RMDN3 [BioGRID, DOMINO, HINT, HPRD, IntAct, Lit-BM-17, SPIKE; PMID 21972092, 15324660, 17353931, 18771726, 33961781, 17145710]; RND3 [HINT, LMPID; PMID 23622247, 33961781]; SAMD4B [HINT, IntAct, SPIKE; PMID 15324660, 17353931, 24255178, 33961781, 35271311, 36931259, 17145710]; SH3BP4 [HINT, IntAct, SPIKE; PMID 17353931, 33961781, 35271311, 17145710]
61. Binding partners, no direction known: SH3BP5L [HINT, IntAct, SPIKE; PMID 17353931, 33961781, 17145710]; SIK3 [HINT, Wang; PMID 35271311, 36931259]; SLC4A7 [DOMINO, HINT, HPRD, IntAct, SPIKE; PMID 15324660, 17353931, 33961781, 35271311, 17145710]; SLC8A1 [HPRD, LMPID; PMID 16679322]; SLC9A1 [HINT, HPRD, IntAct; PMID 11279064, 16717153]; SNRNP200 [HINT, HPRD, SPIKE; PMID 15324660, 17353931, 17145710]; SON [DOMINO, HPRD, SPIKE; PMID 15324660]; SRRM2 [DOMINO, HINT, HPRD, IntAct, SPIKE; PMID 15324660, 17353931, 17145710]; SRSF10 [DOMINO, HPRD, SPIKE; PMID 15324660]; SRSF3 [HPRD, SPIKE; PMID 15324660, 17145710]; TJP2 [DOMINO, HINT, HPRD, IntAct, SPIKE; PMID 15324660, 17353931]; TNFAIP3 [HINT, HPRD, InnateDB, Lit-BM-17; PMID 18029035, 8702721, 19615732]; TPD52L1 [DOMINO, HINT, HPRD, IntAct, Lit-BM-17, SPIKE; PMID 12963375, 24255178, 16189514]; TSC1 [DOMINO, HINT, HPRD, IntAct, SPIKE; PMID 15324660, 33961781, 35271311, 12176984]; TSC2 [DOMINO, HINT, HPRD, InnateDB, IntAct, Lit-BM-17, SPIKE; PMID 12468542, 15324660, 12176984, 12364343, 12438239, 12582162, 17353931, 20169078, 24255178, 33961781, 35271311, 16636147, 17145710]; TUBA1A [DOMINO, SPIKE; PMID 15324660]; TUBB [DOMINO, HPRD, InnateDB, SPIKE; PMID 15324660]; UBC [DOMINO, HPRD, SPIKE; PMID 15324660]; UCP2 [HPRD, SPIKE; PMID 10785390, 16189514]; UCP3 [HPRD, SPIKE; PMID 10785390, 16189514]; USP8 [DOMINO, HINT, IntAct, SPIKE; PMID 15324660, 17353931, 24255178, 33961781, 35271311, 36931259, 17145710]; WDR77 [DOMINO, HPRD, SPIKE; PMID 15324660]; YAP1 [HINT, IntAct; PMID 17974916, 19439659, 20048001, 24255178, 24366813, 33961781, 35271311]; [this gene product] [DIP, HINT, HPRD, IntAct, NetPath; PMID 17085597, 23622247, 28510303, 29784830, 30224724, 30296824, 30653408, 32770072, 36691781, 12424248, 12453887, 14679215]; ZFP36 [HINT, HPRD, SPIKE; PMID 14688255, 17170118, 11886850, 16189514]

Intercellular roles and location: intracellular
SignaLink pathways: WNT

Target: YWHAB
Identifier: P31946
Protein name: 14-3-3 protein beta/alpha